Kinetic measurements of one enzymatic reaction
Bacillus subtilis: enzyme, rny (O31774), eno (P37869). Source: Dissection of the network of interactions that links RNA processing with glycolysis in the Bacillus subtilis degradosome (PMID 22198292).
  forward direction

Reaction: Enolase + RNase Y <-> Enolase-RNase Y complex (SABIO-RK)